A mathematical model (Danio rerio)

Compartments: Nuclear (size 1) NCIT:C13361; Embryo (size 6e-10)

Species
- Cyclin B1 Cdk1 complex phosphorylated( Active) [Nuclear]: symbol Cyclin_B1_Cdk1_complex_phosphorylated; initial 60; UniProt Q7T3L7; UniProt Q7ZU21; GO:0032991. cdk1a in the publication
- Cyclin B1 Cdk1 complex unphosphorylated [Nuclear]: symbol Cyclin_B1_Cdk1_complex_unphosphorylated; initial 0; UniProt Q7T3L7; UniProt Q7ZU21; GO:0032991. _named cdk1i in the publication
- Plx1_active [Nuclear]: initial 0; UniProt Q4KMI8
- APC/C active [Nuclear]: symbol APC_C_active; initial 0; UniProt Q561X1
- Plx1_total [Nuclear]: initial 1; fixed; UniProt Q4KMI8
- APC/C total [Nuclear]: symbol APC_C_total; initial 1; UniProt Q561X1
- Cyclin B1 Cdk1 complex total [Nuclear]: symbol Cyclin_B1_Cdk1_complex_total; initial 60; fixed; UniProt Q7T3L7; UniProt Q7ZU21; GO:0032991
- Substrate/Cdk1 complex [Nuclear]: symbol SCdk1; initial 0; UniProt Q7T3L7; NCIT:C120264; GO:0032991
- Substrate [Nuclear]: symbol S; initial 60; NCIT:C120264
- Phosphorylated Substrate(SP) [Nuclear]: symbol SP; initial 0; NCIT:C120264
- PP2A [Nuclear]: initial 60; UniProt Q6NY64 ppp2r2d; GO:0032991
- Phosphorylated Substrate Phosphatase Complex(SP-PP2A) [Nuclear]: symbol SPPP2A; initial 0; GO:0032991
- Stotal [Nuclear]: initial 60; fixed; NCIT:C120264
- cdk1a [Nuclear]: initial 60; fixed
- Heat(Q) [Nuclear]: symbol Q; initial 0; GO:0031649

Reactions
1. Cyclin B1 Cdk1 phosphorylated synthesis: (nothing) => Cyclin B1 Cdk1 complex phosphorylated( Active) [Nuclear]
   rate = nuclear * Constant_flux__irreversible(k_synth)
   NCIT:C61408
2. Cyclin B1 Cdk1 unphosphorylated degradation: Cyclin B1 Cdk1 complex unphosphorylated [Nuclear] => (nothing)
   modifier: APC/C active [Nuclear] (raises the rate)
   rate = nuclear * function_for_cdk1a_degradation_by_apc_1(APC_C_active, Cyclin_B1_Cdk1_complex_unphosphorylated, k_dest)
3. Cyclin B1 Cdk1 phosphorylated degradation: Cyclin B1 Cdk1 complex phosphorylated( Active) [Nuclear] => (nothing)
   modifier: APC/C active [Nuclear] (raises the rate)
   rate = nuclear * function_for_cdk1a_degradation_by_apc_2(APC_C_active, Cyclin_B1_Cdk1_complex_phosphorylated, k_dest)
4. Cyclin B1 Cdk1 phosphorylated dephosphorylation: Cyclin B1 Cdk1 complex phosphorylated( Active) [Nuclear] => Cyclin B1 Cdk1 complex unphosphorylated [Nuclear]
   rate = nuclear * function_for_cdk_inactivation_1(Cyclin_B1_Cdk1_complex_phosphorylated, ec50_wee1, k_cdk1_off, n_wee1, p, r)
   GO:0016311
5. Cyclin B1 Cdk1 phosphorylated phosphorylation: Cyclin B1 Cdk1 complex unphosphorylated [Nuclear] => Cyclin B1 Cdk1 complex phosphorylated( Active) [Nuclear]
   rate = nuclear * function_for_cdk1_activation_1(Cyclin_B1_Cdk1_complex_phosphorylated, Cyclin_B1_Cdk1_complex_unphosphorylated, ec50_cdc25, k_cdk1_on, n_cdc25, p, r)
   GO:0016310
6. Plx1 activation by active Cdk1: (nothing) => Plx1_active [Nuclear]
   modifiers: Cyclin B1 Cdk1 complex phosphorylated( Active) [Nuclear], Plx1_total [Nuclear]
   rate = nuclear * function_for_plx1_activation_1(Cyclin_B1_Cdk1_complex_phosphorylated, Plx1_active, Plx1_total, ec50_plx, k_plxon, n_plx)
7. Plx1 inactivation after Cdk1 inactivated: Plx1_active [Nuclear] => (nothing)
   rate = nuclear * k_plx_off * Plx1_active
8. Activation of APC/CCdc20 by active Plx1: (nothing) => APC/C active [Nuclear]
   modifiers: Plx1_active [Nuclear], APC/C total [Nuclear]
   rate = nuclear * function_for_apc_activation_1(APC_C_active, APC_C_total, Plx1_active, ec50_apc, k_apc_on, n_apc)
9. inactivation of APC/CCdc20 after Plx1 is inactivated: APC/C active [Nuclear] => (nothing)
   rate = nuclear * k_apc_off * APC_C_active
10. reaction for SCdk1: (nothing) => Substrate/Cdk1 complex [Nuclear]
   modifiers: Substrate [Nuclear], cdk1a [Nuclear] (raises the rate)
   rate = nuclear * Rate_Law_for_reaction_for_SCdk1(Kcdk_on, S, cdk1a, Kcatcdk1, Kcdk_off, SCdk1)
11. reaction for S: (nothing) => Substrate [Nuclear]
   modifiers: Substrate/Cdk1 complex [Nuclear] (raises the rate), cdk1a [Nuclear] (lowers the rate), Phosphorylated Substrate Phosphatase Complex(SP-PP2A) [Nuclear] (raises the rate)
   rate = nuclear * Rate_Law_for_reaction_for_S(Kcdk_off, SCdk1, Kcdk_on, S, cdk1a, Kcatpp2, SPPP2A)
12. reaction for SP: (nothing) => Phosphorylated Substrate(SP) [Nuclear]
   modifiers: Substrate/Cdk1 complex [Nuclear], PP2A [Nuclear], Phosphorylated Substrate Phosphatase Complex(SP-PP2A) [Nuclear]
   rate = nuclear * Rate_Law_for_reaction_for_SP(Kcatcdk1, SCdk1, Kpp2_on, SP, PP2A, Kpp2_off, SPPP2A)
13. reaction for PP2A: (nothing) => PP2A [Nuclear]
   modifiers: Phosphorylated Substrate Phosphatase Complex(SP-PP2A) [Nuclear], Phosphorylated Substrate(SP) [Nuclear]
   rate = nuclear * Rate_Law_for_reaction_for_PP2A(Kpp2_off, SPPP2A, Kcatpp2, Kpp2_on, SP, PP2A)
14. reaction for SPPP2A: (nothing) => Phosphorylated Substrate Phosphatase Complex(SP-PP2A) [Nuclear]
   modifiers: Phosphorylated Substrate(SP) [Nuclear], PP2A [Nuclear]
   rate = nuclear * Rate_Law_for_reaction_for_SPPP2A(Kcatpp2, Kpp2_off, SPPP2A, Kpp2_on, SP, PP2A)
15. reaction for heat flow: (nothing) => Heat(Q) [Nuclear]
   modifiers: Phosphorylated Substrate Phosphatase Complex(SP-PP2A) [Nuclear], Phosphorylated Substrate(SP) [Nuclear], PP2A [Nuclear]
   rate = nuclear * Rate_Law_for_reaction_for_heat_flow(SPPP2A, Embryo, delta_Hdesphos, Kcatpp2, Kcatpp2, Kpp2_off, Kpp2_on, SP, PP2A)

Rules and equations
- Cyclin_B1_Cdk1_complex_total = Cyclin_B1_Cdk1_complex_unphosphorylated + Cyclin_B1_Cdk1_complex_phosphorylated
- cdk1a = Cyclin_B1_Cdk1_complex_phosphorylated
- Stotal = S + SP + SCdk1 + SPPP2A

Functions
- Constant_flux__irreversible(v) = v
- function_for_cdk1a_degradation_by_apc_2(APC_C_active, Cyclin_B1_Cdk1_complex_phosphorylated, k_dest) = k_dest * APC_C_active * Cyclin_B1_Cdk1_complex_phosphorylated
- function_for_cdk1a_degradation_by_apc_1(APC_C_active, Cyclin_B1_Cdk1_complex_unphosphorylated, k_dest) = k_dest * APC_C_active * Cyclin_B1_Cdk1_complex_unphosphorylated
- function_for_plx1_activation_1(Cyclin_B1_Cdk1_complex_phosphorylated, Plx1_active, Plx1_total, ec50_plx, k_plxon, n_plx) = k_plxon / (1 + (ec50_plx / Cyclin_B1_Cdk1_complex_phosphorylated)^n_plx) * (Plx1_total - Plx1_active)
- Rate_Law_for_reaction_for_S(Kcdk_off, SCdk1, K_cdk_on, S, Cdk1a, Kcatpp2, SPPP2A) = Kcdk_off * SCdk1 - K_cdk_on * S * Cdk1a + Kcatpp2 * SPPP2A
- function_for_cdk1_activation_1(Cyclin_B1_Cdk1_complex_phosphorylated, Cyclin_B1_Cdk1_complex_unphosphorylated, ec50_cdc25, k_cdk1_on, n_cdc25, p, r) = 1 / r^(1 / 2) * k_cdk1_on * (1 + p / (1 + (ec50_cdc25 / Cyclin_B1_Cdk1_complex_phosphorylated)^n_cdc25)) * Cyclin_B1_Cdk1_complex_unphosphorylated
- Rate_Law_for_reaction_for_SCdk1(Kcdkon, S, Cdk1a, Kcatcdk, Kcdkoff, SCdk1) = Kcdkon * S * Cdk1a - (Kcatcdk + Kcdkoff) * SCdk1
- Rate_Law_for_reaction_for_SPPP2A(Kcatpp2, Kpp2off, SPPP2A, Kpp2on, SP, PP2A) = (-(Kcatpp2 + Kpp2off)) * SPPP2A + Kpp2on * SP * PP2A
- function_for_cdk_inactivation_1(Cyclin_B1_Cdk1_complex_phosphorylated, ec50_wee1, k_cdk1_off, n_wee1, p, r) = r^(1 / 2) * k_cdk1_off * (1 + p / ((Cyclin_B1_Cdk1_complex_phosphorylated / ec50_wee1)^n_wee1 + 1)) * Cyclin_B1_Cdk1_complex_phosphorylated
- function_for_apc_activation_1(APC_C_active, APC_C_total, Plx1_active, ec50_apc, k_apc_on, n_apc) = k_apc_on / (1 + (ec50_apc / Plx1_active)^n_apc) * (APC_C_total - APC_C_active)
- Rate_Law_for_reaction_for_heat_flow(SPPP2A, Vembryo, delta_Hdephos, Kcat_pp2, Kcatpp2, Kpp2off, Kpp2on, SP, PP2A) = ((-(Kcatpp2 + Kpp2off)) * SPPP2A + Kpp2on * SP * PP2A) * Vembryo * delta_Hdephos * Kcat_pp2
- Rate_Law_for_reaction_for_SP(Kcatcdk, SCdk1, Kpp2on, SP, PP2A, Kpp2off, SPPP2A) = Kcatcdk * SCdk1 - Kpp2on * SP * PP2A + Kpp2off * SPPP2A
- Rate_Law_for_reaction_for_PP2A(Kpp2off, SPPP2A, Kcatpp2, Kpp2on, SP, PP2A) = Kpp2off * SPPP2A + Kcatpp2 * SPPP2A - Kpp2on * SP * PP2A

Parameters
k_synth = 2.85; k_dest = 0.76; ec50_cdc25 = 30; n_cdc25 = 11; ec50_wee1 = 35; n_wee1 = 3.5; k_cdk1_on = 0.06726; k_cdk1_off = 0.06726; p = 5; ec50_plx = 60; ec50_apc = 0.5; n_apc = 4
n_plx = 5; k_plxon = 2.85; k_plx_off = 0.2375; k_apc_on = 1.5; k_apc_off = 0.15; r = 0.03125; tau = 4; Kcdk_on = 10; Kcdk_off = 1; Kcatcdk1 = 180; Kpp2_on = 100; Kpp2_off = 0.01
Kcatpp2 = 1800; delta_Hdesphos = 40000

This is Rodenfels2019 - Heat Oscillations Driven by the Embryonic Cell Cycle Reveal the Energetic Costs of Signaling (BioModels BIOMD0000000952).

Organism: Danio rerio
Publication: PMID 30713074
Annotated as: GO:0051726

All living systems function out of equilibrium and exchange energy in the form of heat with their environment. Thus, heat flow can inform on the energetic costs of cellular processes, which are largely unknown. Here, we have repurposed an isothermal calorimeter to measure heat flow between developing zebrafish embryos and the surrounding medium. Heat flow increased over time with cell number. Unexpectedly, a prominent oscillatory component of the heat flow, with periods matching the synchronous early reductive cleavage divisions, persisted even when DNA synthesis and mitosis were blocked by inhibitors. Instead, the heat flow oscillations were driven by the phosphorylation and dephosphorylation reactions catalyzed by the cell-cycle oscillator, the biochemical network controlling mitotic entry and exit. We propose that the high energetic cost of cell-cycle signaling reflects the significant thermodynamic burden of imposing accurate and robust timing on cell proliferation during development.